Cast (MGI:MGI:1098236)
Organism: Mus musculus
Type: Gene Ontology causal activity model

Annotated activities:
- Cast acts causally upstream of or within negative regulation of peptidase activity [genetic interaction: PMID 21849499]
- Cast acts causally upstream of or within protein catabolic process [sequence alignment: PMID 11673859]
Other statements:
- Cast (located in membrane (part of liver)) [direct assay: PMID 11090425]